Organism: Deinococcus radiodurans (strain ATCC 13939 / DSM 20539 / JCM 16871 / CCUG 27074 / LMG 4051 / NBRC 15346 / NCIMB 9279 / VKM B-1422 / R1)

Member: Bifunctional protein FolD, gene folD (DR_0867), UniProt Q9RW02, EC 1.5.1.5, 3.5.4.9
  (6R)-5,10-methylene-5,6,7,8-tetrahydrofolate + NADP(+) = (6R)-5,10-methenyltetrahydrofolate + NADPH [RHEA:22812]
  (6R)-5,10-methenyltetrahydrofolate + H2O = (6R)-10-formyltetrahydrofolate + H(+) [RHEA:23700]
  Function: Catalyzes the oxidation of 5,10-methylenetetrahydrofolate to 5,10-methenyltetrahydrofolate and then the hydrolysis of 5,10-methenyltetrahydrofolate to 10-formyltetrahydrofolate.
  Evidence for the pathway: by sequence model
Member: Serine hydroxymethyltransferase, gene glyA (DR_0038), UniProt Q9RYB2, EC 2.1.2.1
  (6R)-5,10-methylene-5,6,7,8-tetrahydrofolate + glycine + H2O = (6S)-5,6,7,8-tetrahydrofolate + L-serine [RHEA:15481]
  Cofactors: pyridoxal 5'-phosphate
  Location: Cytoplasm
  Evidence for the pathway: by sequence model

Pathway: tetrahydrofolate interconversion (one-carbon metabolism) in Deinococcus radiodurans (strain ATCC 13939 / DSM 20539 / JCM 16871 / CCUG 27074 / LMG 4051 / NBRC 15346 / NCIMB 9279 / VKM B-1422 / R1).
